# translation initiation factor 4G
KEGG ortholog K03260
Symbol: EIF4G

Pathways:
Viral myocarditis (map05416)

Diseases:
Parkinson disease (H00057)

Functional classification:
KEGG Orthology (KO) > Brite Hierarchies > Protein families: genetic information processing > Messenger RNA biogenesis
KEGG Orthology (KO) > Brite Hierarchies > Protein families: genetic information processing > Translation factors
Messenger RNA biogenesis > Eukaryotic type > mRNA surveillance and transport factors > Transport factors > eIF4F and regulatory proteins
Messenger RNA biogenesis > Eukaryotic type > mRNA surveillance and transport factors > mRNA cycle factors > Stress granule specific factors
Translation factors > Eukaryotic type > Initiation factors > eIF-4

Genes in model organisms:
Homo sapiens (human): EIF4G1, EIF4G2, EIF4G3
Mus musculus (house mouse): Eif4g2, Eif4g1, Eif4g3
Drosophila melanogaster (fruit fly): eIF4G1, NAT1
Caenorhabditis elegans (nematode): ifg-1
Saccharomyces cerevisiae (budding yeast): TIF4632, TIF4631
Arabidopsis thaliana (thale cress): eIFiso4G2, EIF4G, eIFiso4G1
Rattus norvegicus (rat): 134485539, Eif4g1, Eif4g3, Eif4g2, Eif4g2l1
Danio rerio (zebrafish): eif4g1b, eif4g2a, eif4g2b, eif4g3a, eif4g3b, eif4g1a
Schizosaccharomyces pombe (fission yeast): tif471
Oryza sativa japonica (Japanese rice): OsJ_07496, RYMV1, 4341162, OsC3H43, eIF-4G

Cross-references:
GO: 0003743

References:
Gingras AC et al. eIF4 initiation factors: effectors of mRNA recruitment to ribosomes and regulators of translation. Annu Rev Biochem 68:913-63 (1999) doi:10.1146/annurev.biochem.68.1.913
Levy-Strumpf N et al. DAP-5, a novel homolog of eukaryotic translation initiation factor 4G isolated as a putative modulator of gamma interferon-induced programmed cell death. Mol Cell Biol 17:1615-25 (1997) PMID:9032289
